Curated chemical-gene interactions, Comparative Toxicogenomics Database
Organism: Oryctolagus cuniculus

The compound results in increased activity of protein:
- PLD1 (PMID 15964316)

Interactions in context:
- [Naphazoline affects the activity of NISCH protein] which results in decreased abundance of the compound (PMID 12037379)
- Fenofibrate inhibits the reaction [the compound results in increased activity of PLD1 protein] (PMID 15964316)
- pirinixic acid inhibits the reaction [the compound results in increased activity of PLD1 protein] (PMID 15964316)

Effects on cell and tissue processes:
- Magnesium Sulfate inhibits the reaction [the compound results in increased regulation of blood pressure], in Cardiovascular System (PMID 6465220)
- the compound results in increased regulation of blood pressure, in Cardiovascular System (PMID 6465220)
- the compound results in increased regulation of blood pressure, in Blood Vessels (PMID 10949184)
- the compound results in increased regulation of heart rate, in Heart (PMID 10949184)
- Acetylcholine inhibits the reaction [the compound results in increased vasoconstriction], in Aorta (PMID 3257364)
- Halothane inhibits the reaction [Acetylcholine inhibits the reaction [the compound results in increased vasoconstriction]], in Aorta (PMID 3257364)
- Halothane inhibits the reaction [the compound results in increased vasoconstriction], in Aorta (PMID 3257364)
- Ketamine inhibits the reaction [the compound results in increased vasoconstriction], in Lung, Arteries (PMID 7705129)
- the compound results in increased vasoconstriction, in Aorta (PMID 3257364, 702336)
- the compound results in increased vasoconstriction, in Kidney, Blood Vessels (PMID 6092385)
- the compound results in increased vasoconstriction, in Lung, Arteries (PMID 7705129)
- Prazosin inhibits the reaction [the compound results in increased vasoconstriction], in Kidney, Blood Vessels (PMID 6092385)
- Yohimbine inhibits the reaction [the compound results in increased vasoconstriction], in Kidney, Blood Vessels (PMID 6092385)
- the compound results in increased vasodilation, in Femoral Artery (PMID 1953605)

Compound: Norepinephrine (MeSH D009638)
